MNXR129736: S-adenosylmethionine:tRNA ribosyltransferase-isomerase

Reaction: (S)-S-adenosyl-L-methionine + 7-(Aminomethyl)-7-deazaguanine-tRNA = Epoxyqueuosine-tRNA + adenine + L-methionine
Not balanced or not checked.
Compounds:
- (S)-S-adenosyl-L-methionine (MNXM1363766; chebi:142094), C15H23N6O5S, charge 1, SMILES C[S@@+](CC[C@H]([NH3+])C(=O)[O-])C[C@H]1O[C@@H](N2C=NC3=C2N=CN=C3N)[C@H](O)[C@@H]1O
- 7-(Aminomethyl)-7-deazaguanine-tRNA (MNXM166656; sabiorkM:25381)
- Epoxyqueuosine-tRNA (MNXM167693; sabiorkM:25392)
- adenine (MNXM168; chebi:16708), C5H5N5, charge 0, SMILES NC1=C2N=CNC2=NC=N1
- L-methionine (MNXM738804; chebi:57844), C5H11NO2S, charge 0, SMILES CSCC[C@H]([NH3+])C(=O)[O-]
EC numbers: 2.4.99.17 (S-adenosylmethionine:tRNA ribosyltransferase-isomerase)

The same reaction in each source database:
- SABIO-RK 10459: S-Adenosyl-L-methionine + 7-(Aminomethyl)-7-deazaguanine-tRNA = Adenine + Methionine + Epoxyqueuosine-tRNA
